Organism: Escherichia coli K-12
EC: 4.4.1.8
Copies in the complex: 4

Reactions catalysed
L-Cystathionine => Hydrogen Ion + Homocysteine + 2-aminoprop-2-enoate
L-Cysteine => Hydrogen Ion + Hydrogen sulfide + 2-Aminoacrylic acid

Function
Involved in pyridoxal phosphate binding. L-cystathionine + H(2)O = L-homocysteine + NH(3) + pyruvate.

Enzyme or complex: cystathionine-β-lyase / L-cysteine desulfhydrase (Cystathionine beta-lyase metC, metC, UniProt P06721)